Summary of the proposed metabolic IP3-mediated SR/mitochondrial signaling pathway in the presence (upper panel) or absence (lower panel) of intact Mfn2-tethers
Mitofusin 2 Is Essential for IP3-Mediated SR/Mitochondria Metabolic Feedback in Ventricular Myocytes. Lea K. Seidlmayer, et al. Front Physiol. 2019;10:733. PMC6658196, F6

Summary of the proposed metabolic IP3-mediated SR/mitochondrial signaling pathway in the presence (upper panel) or absence (lower panel) of intact Mfn2-tethers. IP3-mediated mitochondrial Ca2+ uptake in WT myocytes (upper panel), which is followed by an increase in ATP generation. When the physical contact of mitochondria and the SR is disturbed by knockout of Mfn2 (lower panel), Ca2+ released from the SR by IP3 cannot be taken up into mitochondria anymore leading to the decrease in ATP level. Yellow circles: Ca2+, yellow arrow: Ca2+ movement, green arrow: IP3 movement.
